Pathway figure: Proposed metabolic pathway of lapatinib
Paper: Cytochrome P450 3A4 and CYP3A5-Catalyzed Bioactivation of Lapatinib. Joanna K. Towles, et al. Drug Metab Dispos. 2016 Oct;44(10):1584-1597. PMC5034700, F1
Possible Homo sapiens genes, matched automatically to the figure's text: CYP3A5, CYP3A4, LAP

Caption: Proposed metabolic pathway of lapatinib. (Adapted from .) MI, metabolic intermediate.
